Probenecid
Homo sapiens, Comparative Toxicogenomics Database, MeSH D011339

Probenecid results in decreased activity of protein:
- SLC22A6, SLC22A8, SLC22A9 (PMID 28629854)
- TAS2R38, TAS2R43 (PMID 21629661)
- ABCC1 (PMID 15585369)
- SLC22A11 (PMID 31364238)
- SLC5A8 (PMID 15090606)

Probenecid affects the activity of protein:
- ABCC1 (PMID 9096673)
- SLC22A12 (PMID 14694169)

Probenecid analog results in increased expression of mRNA:
- CCL2, CXCL8 (PMID 24104198)

Probenecid results in decreased expression of mRNA:
- CYP3A4 (PMID 16837568)
- SLC22A8 (PMID 23129053)

Probenecid results in increased activity of protein:
- ABCC2 (PMID 15849751)

Probenecid metabolite results in increased expression of protein:
- CXCL8 (PMID 26528891)

Probenecid results in decreased expression of protein:
- SLC22A8 (PMID 23129053)

Interactions in context:
- Probenecid inhibits the reaction [ABCA8 protein results in increased uptake of estradiol-17 beta-glucuronide] (PMID 12379217)
- Probenecid affects the reaction [ABCC1 protein results in increased transport of Valproic Acid] (PMID 15066675)
- Probenecid inhibits the reaction [ABCC1 protein results in increased export of 2',7'-bis-(carboxypropyl)-5(6)-carboxyfluorescein] (PMID 16101123)
- [Probenecid results in decreased activity of ABCC1 protein] which results in decreased export of 10-nitro-oleic acid metabolite (PMID 29158255)
- Probenecid inhibits the reaction [ABCC2 protein affects the export of 6-carboxyfluorescein] (PMID 11477083)
- Probenecid inhibits the reaction [ABCC2 protein results in increased export of 5(6)-carboxy-2',7'-dichlorofluorescein analog] (PMID 27450509)
- Probenecid promotes the reaction [ABCC2 protein affects the transport of Docetaxel] (PMID 15849751)
- Probenecid promotes the reaction [ABCC2 protein affects the transport of estradiol-17 beta-glucuronide] (PMID 12704183)
- Probenecid promotes the reaction [ABCC2 protein affects the transport of Etoposide] (PMID 15849751)
- Probenecid promotes the reaction [ABCC2 protein affects the transport of Paclitaxel] (PMID 15849751)
- Probenecid promotes the reaction [ABCC2 protein affects the transport of Vinblastine] (PMID 15849751)
- Probenecid promotes the reaction [ABCC2 protein results in decreased susceptibility to Paclitaxel] (PMID 15849751)
- yu ping feng san inhibits the reaction [Probenecid results in increased activity of ABCC2 protein] (PMID 34135758)
- Probenecid inhibits the reaction [ABCC3 protein affects the transport of estradiol-17 beta-glucuronide] (PMID 12704183)
- Probenecid inhibits the reaction [ABCC4 protein results in increased transport of Cyclic GMP] (PMID 11856762)
- Probenecid inhibits the reaction [ABCC5 protein results in decreased susceptibility to Thioguanine] (PMID 15897250)
- Probenecid inhibits the reaction [ABCC6 protein affects the transport of N-ethylmaleimide-S-glutathione] (PMID 11880368)
- Probenecid promotes the reaction [10-nitro-oleic acid results in decreased expression of CCND1 protein] (PMID 29158255)
- Probenecid promotes the reaction [10-nitro-oleic acid results in increased expression of CDKN1A protein] (PMID 29158255)
- Probenecid inhibits the reaction [4-cresol sulfate results in increased expression of CYBA mRNA] (PMID 23325087)
- Probenecid promotes the reaction [CYP2C8 protein affects the chemical synthesis of carbamazepine epoxide] (PMID 15915352)
- Probenecid promotes the reaction [CYP2C8 protein affects the metabolism of Carbamazepine] (PMID 15915352)
- Probenecid promotes the reaction [CYP3A4 protein affects the chemical synthesis of carbamazepine epoxide] (PMID 15915352)
- Probenecid promotes the reaction [CYP3A4 protein affects the metabolism of Carbamazepine] (PMID 15915352)
- Probenecid inhibits the reaction [Cidofovir results in increased secretion of HAVCR1 protein] (PMID 29738843)
- Probenecid inhibits the reaction [4-cresol sulfate results in increased expression of NOX4 mRNA] (PMID 23325087)
- Probenecid inhibits the reaction [PANX1 protein results in increased export of Adenosine Triphosphate] (PMID 19213873)
- Probenecid promotes the reaction [10-nitro-oleic acid results in increased cleavage of PARP1 protein] (PMID 29158255)
- Probenecid inhibits the reaction [Bumetanide results in increased secretion of REN protein] (PMID 7040495)
- Probenecid inhibits the reaction [SLC22A11 protein affects the transport of estrone sulfate] (PMID 10660625)
- Probenecid inhibits the reaction [SLC22A11 protein results in increased import of 6-carboxyfluorescein] (PMID 20639259)
- Probenecid inhibits the reaction [SLC22A11 protein results in increased import of estrone sulfate] (PMID 20639259)
- Probenecid inhibits the reaction [SLC22A11 protein results in increased import of perfluorooctanoic acid] (PMID 20639259)
- Probenecid inhibits the reaction [SLC22A11 protein results in increased uptake of 6-carboxyfluorescein] (PMID 28597291)
- Probenecid inhibits the reaction [SLC22A11 protein results in increased uptake of Thyroxine] (PMID 38761188)
- Probenecid inhibits the reaction [[SLC22A11 results in increased uptake of Aristolochic Acids] which results in increased chemical synthesis of 7-(deoxyadenosin-N(6)-yl)aristolactam I] (PMID 19643159)
- Probenecid inhibits the reaction [[SLC22A11 results in increased uptake of Aristolochic Acids] which results in increased chemical synthesis of 7-(deoxyguanosin-N(2)-yl)aristolactam I] (PMID 19643159)
- Probenecid inhibits the reaction [SLC22A12 protein results in increased uptake of Uric Acid] (PMID 21272127)
- Probenecid inhibits the reaction [SLC22A6 protein affects the transport of traumatic acid] (PMID 39041788)
- Probenecid inhibits the reaction [SLC22A6 protein affects the transport of Uric Acid] (PMID 12472777)
- Probenecid inhibits the reaction [SLC22A6 protein results in increased import of 6-carboxyfluorescein] (PMID 28629854)
- Probenecid inhibits the reaction [SLC22A6 protein results in increased import of p-Aminohippuric Acid] (PMID 28629854)
- Probenecid inhibits the reaction [SLC22A6 protein results in increased susceptibility to 9-((2-phosphonylmethoxy)ethyl)guanine] (PMID 23856525)
- Probenecid inhibits the reaction [SLC22A6 protein results in increased susceptibility to 9-(S)-(3-hydroxy-2-(phosphonomethoxy)propyl)adenine] (PMID 23856525)
- Probenecid inhibits the reaction [SLC22A6 protein results in increased susceptibility to adefovir] (PMID 23856525)
- Probenecid inhibits the reaction [SLC22A6 protein results in increased susceptibility to [mercuric oxide co-treated with Acetylcysteine]] (PMID 12606766)
- Probenecid inhibits the reaction [SLC22A6 protein results in increased susceptibility to N(6)-cyclopropyl-9-(2-phosphonylmethoxyethyl)-2,6-diaminopurine] (PMID 23856525)
- Probenecid inhibits the reaction [SLC22A6 protein results in increased susceptibility to Tenofovir] (PMID 23856525)
- Probenecid inhibits the reaction [SLC22A6 protein results in increased uptake of 6-carboxyfluorescein] (PMID 39481674)
- Probenecid inhibits the reaction [SLC22A6 protein results in increased uptake of 7-hydroxycoumarin metabolite] (PMID 39481674)
- Probenecid inhibits the reaction [SLC22A6 protein results in increased uptake of [mercuric oxide co-treated with Acetylcysteine]] (PMID 12606766)
- Probenecid inhibits the reaction [SLC22A6 protein results in increased uptake of p-Aminohippuric Acid] (PMID 11602689, 21561794, 27989701)
- Probenecid inhibits the reaction [[SLC22A6 results in increased uptake of Aristolochic Acids] which results in increased chemical synthesis of 7-(deoxyadenosin-N(6)-yl)aristolactam I] (PMID 19643159)
- Probenecid inhibits the reaction [[SLC22A6 results in increased uptake of Aristolochic Acids] which results in increased chemical synthesis of 7-(deoxyguanosin-N(2)-yl)aristolactam I] (PMID 19643159)
- Probenecid inhibits the reaction [SLC22A8 protein affects the transport of Cimetidine] (PMID 16006492)
- Probenecid inhibits the reaction [SLC22A8 protein affects the transport of estrone sulfate] (PMID 11306713)
- Probenecid inhibits the reaction [SLC22A8 protein affects the transport of Famotidine] (PMID 16006492)
- Probenecid inhibits the reaction [SLC22A8 protein affects the transport of traumatic acid] (PMID 39041788)
- Probenecid inhibits the reaction [SLC22A8 protein results in increased import of 6-carboxyfluorescein] (PMID 28629854)
- Probenecid inhibits the reaction [SLC22A8 protein results in increased import of estrone sulfate] (PMID 28629854)
- Probenecid inhibits the reaction [SLC22A8 protein results in increased uptake of 6-carboxyfluorescein] (PMID 39481674)
- Probenecid inhibits the reaction [SLC22A8 protein results in increased uptake of 7-hydroxycoumarin glucuronide] (PMID 39481674)
- Probenecid inhibits the reaction [SLC22A8 protein results in increased uptake of 7-hydroxycoumarin metabolite] (PMID 39481674)
- Probenecid inhibits the reaction [SLC22A8 protein results in increased uptake of estrone sulfate] (PMID 27989701, 28890383, 32003934)
- Probenecid inhibits the reaction [SLC22A8 protein results in increased uptake of methyl 2-(1-(5-fluoropentyl)-1H-indazole-3-carboxamide)-3,3-dimethylbutanoate metabolite] (PMID 33236189)
- Probenecid inhibits the reaction [[SLC22A8 results in increased uptake of Aristolochic Acids] which results in increased chemical synthesis of 7-(deoxyadenosin-N(6)-yl)aristolactam I] (PMID 19643159)
- Probenecid inhibits the reaction [[SLC22A8 results in increased uptake of Aristolochic Acids] which results in increased chemical synthesis of 7-(deoxyguanosin-N(2)-yl)aristolactam I] (PMID 19643159)
- Probenecid inhibits the reaction [SLC22A9 protein results in increased import of estrone sulfate] (PMID 28629854)
- Probenecid inhibits the reaction [SLC22A9 protein results in increased uptake of estrone sulfate] (PMID 17132213)
- Probenecid inhibits the reaction [SLC5A6 protein results in increased transport of Biotin] (PMID 15561972)
- Probenecid inhibits the reaction [SLCO1B3 protein results in increased uptake of Fluorescein] (PMID 27989701)
- Probenecid binds to and results in decreased activity of TAS2R16 protein (PMID 21629661)
- Probenecid inhibits the reaction [salicin results in increased activity of TAS2R16 protein] (PMID 21629661)
- Probenecid inhibits the reaction [Phenylthiourea results in increased activity of TAS2R38 protein] (PMID 21629661)
- Probenecid inhibits the reaction [Propylthiouracil results in increased activity of TAS2R38 protein] (PMID 21629661)
- Probenecid inhibits the reaction [alloin results in increased activity of TAS2R43 protein] (PMID 21629661)
- Probenecid inhibits the reaction [4-cresol sulfate results in increased expression of and results in increased secretion of TGFB1 protein] (PMID 23325087)
- UGT1A3 affects the susceptibility to Probenecid (PMID 17880178)
- UGT1A9 affects the susceptibility to Probenecid (PMID 17880178)
- UGT2B7 affects the susceptibility to Probenecid (PMID 17880178)

Effects on cell and tissue processes:
- [Probenecid analog co-treated with Vinblastine] affects amino acid metabolic process, in MCF-7 Cells (PMID 38101600)
- [[Probenecid analog co-treated with Vinblastine] affects amino acid metabolic process] which results in decreased abundance of Cystathionine, in MCF-7 Cells (PMID 38101600)
- [[Probenecid analog co-treated with Vinblastine] affects amino acid metabolic process] which results in decreased abundance of Glutamic Acid, in MCF-7 Cells (PMID 38101600)
- Probenecid analog promotes the reaction [Vinblastine results in increased apoptotic process], in MCF-7 Cells (PMID 38101600)
- Probenecid analog results in increased apoptotic process, in MCF-7 Cells (PMID 38101600)
- Probenecid analog results in increased apoptotic process, in MDA-MB-231 Cells (PMID 38101600)
- Vinblastine promotes the reaction [Probenecid analog results in increased apoptotic process], in MDA-MB-231 Cells (PMID 38101600)
- Vinblastine promotes the reaction [Probenecid analog results in increased apoptotic process], in MCF-7 Cells (PMID 38101600)
- Probenecid analog promotes the reaction [[Vinblastine affects carnitine metabolic process] which results in decreased abundance of propionylcarnitine], in MCF-7 Cells (PMID 38101600)
- Probenecid affects the reaction [Ethinyl Estradiol affects the reaction [Dinitrochlorobenzene results in increased cell death]], in Caco-2 Cells (PMID 24685904)
- Probenecid affects the reaction [Ethinyl Estradiol affects the reaction [Paraquat results in increased cell death]], in Caco-2 Cells (PMID 24685904)
- Probenecid affects the reaction [Genistein affects the reaction [Dinitrochlorobenzene results in increased cell death]], in Caco-2 Cells (PMID 24685904)
- Probenecid affects the reaction [Genistein affects the reaction [Paraquat results in increased cell death]], in Caco-2 Cells (PMID 24685904)
- Probenecid analog results in increased cell death, in Monocytes (PMID 24104198)
- Probenecid inhibits the reaction [Cidofovir results in increased cell death], in Kidney Tubules, Proximal, Cells, Cultured (PMID 29738843)
- Probenecid inhibits the reaction [[SLC22A6 protein results in increased import of Cidofovir] which results in increased cell death], in CHO Cells (PMID 29738843)
- Probenecid inhibits the reaction [Tenofovir results in increased cell death], in Kidney Tubules, Proximal, Cells, Cultured (PMID 29738843)
- Probenecid analog promotes the reaction [Vinblastine results in decreased cellular metabolic process], in MCF-7 Cells (PMID 38101600)
- Probenecid analog promotes the reaction [Vinblastine results in decreased cellular metabolic process], in MDA-MB-231 Cells (PMID 38101600)
- Probenecid analog results in decreased cellular metabolic process, in MCF-7 Cells (PMID 38101600)
- Probenecid analog results in decreased cellular metabolic process, in MDA-MB-231 Cells (PMID 38101600)
- Probenecid inhibits the reaction [[SLC22A6 protein results in increased susceptibility to adefovir] which results in decreased cellular metabolic process], in HEK293 Cells (PMID 39481674)
- Probenecid inhibits the reaction [[SLC22A8 protein results in increased susceptibility to adefovir] which results in decreased cellular metabolic process], in HEK293 Cells (PMID 39481674)
- Probenecid promotes the reaction [benzyl isothiocyanate results in decreased cellular metabolic process], in HCT116 Cells (PMID 33880814)
- Probenecid results in decreased detection of chemical stimulus involved in sensory perception of bitter taste, in Taste Buds (PMID 21629661)
- [Probenecid analog co-treated with Vinblastine] affects glutathione metabolic process, in MCF-7 Cells (PMID 38101600)
- [[Probenecid analog co-treated with Vinblastine] affects glutathione metabolic process] which results in decreased abundance of Glutathione, in MCF-7 Cells (PMID 38101600)
- [2-(methylamino)isobutyric acid affects import into cell] which results in decreased uptake of Probenecid analog, in MDA-MB-231 Cells (PMID 38101600)
- [2-(methylamino)isobutyric acid affects import into cell] which results in decreased uptake of Probenecid analog, in Neuroglia, Cell Line, Tumor (PMID 38101600)
- [Elacridar affects import into cell] which results in increased uptake of Probenecid analog, in MCF-7 Cells (PMID 38101600)
- [Elacridar affects import into cell] which results in increased uptake of Probenecid analog, in Neuroglia, Cell Line, Tumor (PMID 38101600)
- [KMH-233 affects import into cell] which results in decreased uptake of Probenecid analog, in MCF-7 Cells (PMID 38101600)
- [KMH-233 affects import into cell] which results in decreased uptake of Probenecid analog, in MDA-MB-231 Cells (PMID 38101600)
- [Methotrexate affects import into cell] which results in decreased uptake of Probenecid analog, in MDA-MB-231 Cells (PMID 38101600)
- [Methotrexate affects import into cell] which results in increased uptake of Probenecid analog, in Neuroglia, Cell Line, Tumor (PMID 38101600)
- [naringin affects import into cell] which results in decreased uptake of Probenecid analog, in MDA-MB-231 Cells (PMID 38101600)
- [naringin affects import into cell] which results in increased uptake of Probenecid analog, in MCF-7 Cells (PMID 38101600)
- [naringin affects import into cell] which results in increased uptake of Probenecid analog, in Neuroglia, Cell Line, Tumor (PMID 38101600)
- [p-Aminohippuric Acid affects import into cell] which results in decreased uptake of Probenecid analog, in MDA-MB-231 Cells (PMID 38101600)
- [p-Aminohippuric Acid affects import into cell] which results in increased uptake of Probenecid analog, in Neuroglia, Cell Line, Tumor (PMID 38101600)
- Probenecid analog affects import into cell, in MDA-MB-231 Cells (PMID 38101600)
- Probenecid analog affects import into cell, in Neuroglia, Cell Line, Tumor (PMID 38101600)
- Probenecid analog affects import into cell, in MCF-7 Cells (PMID 38101600)
- [Probenecid analog affects import into cell] which results in decreased import of Leucine, in MCF-7 Cells (PMID 38101600)
- [Probenecid analog affects import into cell] which results in decreased import of Leucine, in MDA-MB-231 Cells (PMID 38101600)
- [Probenecid analog affects import into cell] which results in increased import of Vinblastine, in MDA-MB-231 Cells (PMID 38101600)
- [Probenecid analog affects import into cell] which results in increased import of Vinblastine, in Neuroglia, Cell Line, Tumor (PMID 38101600)
- [Rifampin affects import into cell] which results in decreased uptake of Probenecid analog, in MCF-7 Cells (PMID 38101600)
- [Rifampin affects import into cell] which results in decreased uptake of Probenecid analog, in MDA-MB-231 Cells (PMID 38101600)
- [Rifampin affects import into cell] which results in increased uptake of Probenecid analog, in Neuroglia, Cell Line, Tumor (PMID 38101600)
- [verlukast affects import into cell] which results in increased uptake of Probenecid analog, in MCF-7 Cells (PMID 38101600)
- [verlukast affects import into cell] which results in increased uptake of Probenecid analog, in Neuroglia, Cell Line, Tumor (PMID 38101600)
- [Probenecid binds to Dextrans] which results in decreased leukocyte chemotaxis involved in inflammatory response, in Colon, Cell Line, Tumor (PMID 30102254)
- [[Probenecid binds to Dextrans] which results in decreased leukocyte chemotaxis involved in inflammatory response] which results in increased negative regulation of neutrophil chemotaxis, in Colon, Cell Line, Tumor (PMID 30102254)
- Probenecid promotes the reaction [10-nitro-oleic acid results in increased negative regulation of cell population proliferation], in Mammary Glands, Human, Epithelial Cells, Cell Line (PMID 29158255)
- Probenecid affects organic anion transport, in Caco-2 Cells (PMID 28552774)
- Probenecid inhibits the reaction [4-cresol sulfate results in increased positive regulation of cell death], in Kidney Tubules, Proximal, Cell Line (PMID 23325087)
- Probenecid inhibits the reaction [Bucladesine inhibits the reaction [Dinitrochlorobenzene results in increased positive regulation of cell death]], in Caco-2 Cells (PMID 26049102)
- Probenecid inhibits the reaction [Dinitrochlorobenzene results in increased positive regulation of cell death], in Caco-2 Cells (PMID 26049102)
- Probenecid inhibits the reaction [ABCC5 protein inhibits the reaction [Thioguanine results in decreased positive regulation of cell population proliferation]], in HEK293 Cells (PMID 15897250)
- Probenecid inhibits the reaction [[alloin results in increased activity of TAS2R43 protein] which results in increased positive regulation of cytosolic calcium ion concentration], in HEK293 Cells (PMID 21629661)
- Probenecid inhibits the reaction [[Phenylthiourea results in increased activity of TAS2R38 protein] which results in increased positive regulation of cytosolic calcium ion concentration], in HEK293 Cells (PMID 21629661)
- Probenecid inhibits the reaction [[Propylthiouracil results in increased activity of TAS2R38 protein] which results in increased positive regulation of cytosolic calcium ion concentration], in HEK293 Cells (PMID 21629661)
- Probenecid inhibits the reaction [[salicin results in increased activity of TAS2R16 protein] which results in increased positive regulation of cytosolic calcium ion concentration], in HEK293 Cells (PMID 21629661)
- Probenecid inhibits the reaction [4-cresol sulfate results in increased positive regulation of reactive oxygen species biosynthetic process], in Kidney Tubules, Proximal, Cell Line (PMID 23325087)
- Probenecid inhibits the reaction [[4-cresol sulfate results in increased positive regulation of reactive oxygen species biosynthetic process] which results in increased abundance of Hydrogen Peroxide], in Kidney Tubules, Proximal, Cell Line (PMID 23325087)
- Probenecid metabolite results in increased protein modification process, in Microsomes, Liver (PMID 26528891)
- [Probenecid analog co-treated with Vinblastine] results in increased reactive oxygen species metabolic process, in MCF-7 Cells (PMID 38101600)
- [Probenecid analog co-treated with Vinblastine] results in increased reactive oxygen species metabolic process, in MDA-MB-231 Cells (PMID 38101600)
- [[Probenecid analog co-treated with Vinblastine] results in increased reactive oxygen species metabolic process] which results in increased abundance of Reactive Oxygen Species, in MCF-7 Cells (PMID 38101600)
- Probenecid analog results in increased reactive oxygen species metabolic process, in MCF-7 Cells (PMID 38101600)
- Probenecid analog results in increased reactive oxygen species metabolic process, in MDA-MB-231 Cells (PMID 38101600)
- [Probenecid analog results in increased reactive oxygen species metabolic process] which results in increased abundance of Reactive Oxygen Species, in MCF-7 Cells (PMID 38101600)
- [Probenecid analog results in increased reactive oxygen species metabolic process] which results in increased abundance of Reactive Oxygen Species, in MDA-MB-231 Cells (PMID 38101600)
- Probenecid inhibits the reaction [salicin results in increased sensory perception of bitter taste], in Taste Buds (PMID 21629661)
- Probenecid results in decreased transepithelial water transport, in Kidney Tubules, Proximal, Cell Line, Transformed (PMID 31076804)
- Probenecid results in decreased xenobiotic transmembrane transport, in HEK293 Cells, Cell-Free System (PMID 15897250)
- [Probenecid results in decreased xenobiotic transmembrane transport] which results in decreased export of Fluorodeoxyuridylate, in HEK293 Cells, Cell-Free System (PMID 15897250)
- Probenecid inhibits the reaction [Bucladesine results in increased xenobiotic transport], in Caco-2 Cells (PMID 26049102)
- Probenecid inhibits the reaction [[Bucladesine results in increased xenobiotic transport] which results in increased export of S-(2,4-dinitrophenyl)glutathione], in Caco-2 Cells (PMID 26049102)
- Probenecid results in decreased xenobiotic transport, in Caco-2 Cells (PMID 26049102)
- [Probenecid results in decreased xenobiotic transport] which results in decreased export of S-(2,4-dinitrophenyl)glutathione, in Caco-2 Cells (PMID 26049102)
